Operon: yaiY
Species: Escherichia coli K-12 MG1655
Database: RegulonDB 14.5
Location: 399025-399333, reverse strand
Promoter sequences: the transcription start is the capital letter

Genes in order:
1. yaiY (b0379): DUF2755 domain-containing inner membrane protein YaiY

Transcription units:
- yaiY; repressed by Nac. Weak evidence, PMID 23421615.
